MNXR171632: reaction in the MetaNetX namespace

Reaction: NH4(+) + H2O2 + (2R)-2-amino-2-carboxylatoethyl-disulfanyl-oxopropanoate = O2 + L-cystine + H2O
Mass and charge balanced.
Compounds:
- NH4(+) (MNXM729302; chebi:28938), H4N, charge 1, SMILES [H][N+]([H])([H])[H]
- H2O2 (MNXM732620; chebi:16240), H2O2, charge 0, SMILES [H]OO[H]
- (2R)-2-amino-2-carboxylatoethyl-disulfanyl-oxopropanoate (MNXM747730; chebi:144484), C6H8NO5S2, charge -1, SMILES [NH3+][C@@H](CSSCC(=O)C(=O)[O-])C(=O)[O-]
- O2 (MNXM735438; chebi:15379), O2, charge 0, SMILES O=O
- L-cystine (MNXM927; chebi:35491), C6H12N2O4S2, charge 0, SMILES [NH3+][C@@H](CSSC[C@H]([NH3+])C(=O)[O-])C(=O)[O-]
- H2O (WATER; mnx:WATER), H2O, charge 0, SMILES [H]O[H]

The same reaction in each source database:
- Rhea 61284: L-cystine + O2 + H2O = (2R)-2-amino-2-carboxylatoethyl-disulfanyl-oxopropanoate + H2O2 + NH4(+)
